# Phosphatidylethanolamine Biosynthesis PE(9D3/9D3) (SMP0030352, PW031234)

Organism: Homo sapiens
Category: Metabolite Pathway / Metabolic

## Summary
Phosphatidylethanolamines (PE) are a class of phospholipids that incorporate a phosphoric acid headgroup into a diacylglycerol backbone. They are the second most abundant phospholipid in eukaryotic cell membranes, and contrary to phosphatidylcholine, it is concentrated with phosphatidylserine in the cell membrane's inner leaflet. In Homo sapiens, there exist two phosphatidylethanolamine biosynthesis pathways. In the visualization, all enzymes that are dark green in colour are membrane-localized. The first pathway synthesizes phosphatidylethanolamine from ethanolamine via the Kennedy pathway. First, the cytosol-localized enzyme choline/ethanolamine kinase catalyzes the conversion of choline into phosphocholine. Second, choline-phosphate cytidylyltransferase, localized to the endoplasmic reticulum membrane, catalyzes the conversion of phosphocholine to CDP-choline. Last, choline/ethanolaminephosphotransferase catalyzes phosphatidylcholine biosynthesis from CDP-choline. It requires either magnesium or manganese ions as cofactors. Phosphatidylethanolamine is also synthesized from phosphatidylserine at the mitochondrial inner membrane by phosphatidylserine decarboxylase. Phosphatidylserine, itself, is synthesized using a base-exchange reaction with phosphatidylcholine. This reaction is catalyzed by phosphatidylserine synthase which is located in the endoplasmic reticulum membrane.

## Reactions
1. Ethanolamine + Adenosine triphosphate => Adenosine diphosphate + Hydrogen Ion + O-Phosphoethanolamine; catalysed by Choline kinase alpha (CHKA); EC 2.7.1.82
2. Cytidine triphosphate + O-Phosphoethanolamine => CDP-Ethanolamine + Pyrophosphate; catalysed by Ethanolamine-phosphate cytidylyltransferase (PCYT2); EC 2.7.7.14
3. CDP-Ethanolamine + DG(9D3/9D3/0:0) => Cytidine monophosphate + PE(9D3/9D3); catalysed by Choline/ethanolaminephosphotransferase 1 (CEPT1)
4. L-Serine + PC(9D3/9D3) => Choline + PS(9D3/9D3); catalysed by Phosphatidylserine synthase 1 (PTDSS1); EC 2.7.8.-
5. PS(9D3/9D3) => PE(9D3/9D3) + Carbon dioxide; catalysed by Phosphatidylserine decarboxylase proenzyme (PISD)

## Linked pathways
Phosphatidylcholine Biosynthesis via PC(9D3/9D3)

## Proteins
Phosphatidylserine synthase 1 (PTDSS1, P48651); Phosphatidylserine decarboxylase proenzyme (PISD, Q9UG56); Ethanolamine-phosphate cytidylyltransferase (PCYT2, Q99447); Choline/ethanolaminephosphotransferase 1 (CEPT1, Q9Y6K0); Choline kinase alpha (CHKA, P35790)

## Metabolites
Adenosine diphosphate; Adenosine triphosphate; CDP-Ethanolamine; Carbon dioxide; Choline; Cytidine monophosphate; Cytidine triphosphate; DG(9D3/9D3/0:0); Ethanolamine; Hydrogen Ion; L-Serine; O-Phosphoethanolamine; PC(9D3/9D3); PE(9D3/9D3); PS(9D3/9D3); Pyrophosphate

## References
PMID 22791820, PMID 10893425, PMID 19915674, PMID 1618328, PMID 16554811, PMID 15489334, PMID 9083101, PMID 14702039